MNXR192341: precorrin-8 11,12-methylmutase

Reaction: Co-precorrin-8X (MNXM1107793) = cob(II)yrinate (MNXM741356)
Mass and charge balanced.
EC numbers: 5.4.1.2 (Transferred entry: 5.4.99.61); 5.4.99.60 (cobalt-precorrin-8 methylmutase)

The same reaction in each source database:
- KEGG R05814 (precorrin-8 11,12-methylmutase): Cobalt-precorrin 8 <=> Cobyrinate
- Rhea 16209: Co-precorrin-8X = cob(II)yrinate
- ModelSEED rxn04052 (R05814; precorrin-8 11,12-methylmutase; precorrin-8X methylmutase): Cobalt-precorrin 8 = H+ + Cobyrinate
- ModelSEED rxn25132 (RXN-8768.c): cobalt-precorrin-8x = Cobyrinate
